Caption: Nodes are the proteins and edges are the interactions. Gary lines indicate the membrane. The data is taken from the KEGG database. The focus is on ERK interactions with MEK1, MEK2, MP1, Mnk1/2 and RSK2.
Paper: Exploiting conformational ensembles in modeling protein-protein interactions on the proteome scale. Guray Kuzu, et al. J Proteome Res. ;12(6):2641-2653. PMC3685852, Figure 8
Pathway figure: Exploiting conformational ensembles in modeling protein-protein interactions on the proteome scale
